# taurine transport system permease protein
KEGG ortholog K15552
Symbol: tauC

## Pathways
  Sulfur metabolism (map00920)
  ABC transporters (map02010)

## Functional classification
  KEGG Orthology (KO) > Brite Hierarchies > Protein families: signaling and cellular processes > Transporters
  Transporters > ABC transporters, prokaryotic type > Mineral and organic ion transporters > Taurine transporter

## Genes in model organisms
  Escherichia coli K-12 MG1655: tauC
  Pseudomonas aeruginosa PAO1: PA3936

## Cross-references
  COG: COG0600
  TC: 3.A.1.17.1 3.A.1.17.4

## References
  van der Ploeg JR et al. Identification of sulfate starvation-regulated genes in Escherichia coli: a gene cluster involved in the utilization of taurine as a sulfur source. J Bacteriol 178:5438-46 (1996) PMID:8808933
  Javaux C et al. Functional characteristics of TauA binding protein from TauABC Escherichia coli system. Protein J 26:231-8 (2007) doi:10.1007/s10930-006-9064-x
  Krejcik Z et al. Sulfoacetate released during the assimilation of taurine-nitrogen by Neptuniibacter caesariensis: purification of sulfoacetaldehyde dehydrogenase. Arch Microbiol 190:159-68 (2008) doi:10.1007/s00203-008-0386-2
